ginsenoside Rg1
Rattus norvegicus, Comparative Toxicogenomics Database, MeSH C035054

Ginsenoside Rg1 results in increased expression of protein:
- Mmp2, Mmp9 (PMID 23738715)

Interactions in context:
- ABCB11 protein results in increased transport of ginsenoside Rg1 (PMID 25297453)
- ginsenoside Rg1 inhibits the reaction [1-Naphthylisothiocyanate results in decreased expression of ABCB11 mRNA] (PMID 32198087)
- ginsenoside Rg1 inhibits the reaction [1-Naphthylisothiocyanate results in decreased expression of ABCB11 protein] (PMID 32198087)
- ABCC2 protein results in increased transport of ginsenoside Rg1 (PMID 25297453)
- ginsenoside Rg1 inhibits the reaction [1-Naphthylisothiocyanate results in decreased expression of ABCC2 mRNA] (PMID 32198087)
- ginsenoside Rg1 inhibits the reaction [1-Naphthylisothiocyanate results in decreased expression of ABCC2 protein] (PMID 32198087)
- ABCG2 protein results in increased transport of ginsenoside Rg1 (PMID 25297453)
- ginsenoside Rg1 inhibits the reaction [[APP protein alternative form co-treated with Dexamethasone] results in decreased expression of ADAM10 mRNA] (PMID 22484447)
- 2-(4-morpholinyl)-8-phenyl-4H-1-benzopyran-4-one inhibits the reaction [ginsenoside Rg1 inhibits the reaction [Lipopolysaccharides results in decreased phosphorylation of AKT1 protein]] (PMID 34859534)
- ginsenoside Rg1 inhibits the reaction [Lipopolysaccharides results in decreased phosphorylation of AKT1 protein] (PMID 34859534)
- ginsenoside Rg1 inhibits the reaction [[APP protein alternative form co-treated with Dexamethasone] results in increased expression of APP mRNA] (PMID 22484447, 22484447)
- ginsenoside Rg1 inhibits the reaction [[APP protein alternative form co-treated with Dexamethasone] results in increased expression of APP protein] (PMID 22484447)
- ginsenoside Rg1 inhibits the reaction [[APP protein alternative form co-treated with Dexamethasone] results in increased expression of APP protein alternative form] (PMID 22484447)
- ginsenoside Rg1 inhibits the reaction [[APP protein alternative form co-treated with Dexamethasone] results in increased expression of BACE1 mRNA] (PMID 22484447)
- ginsenoside Rg1 results in decreased susceptibility to [APP protein alternative form co-treated with Dexamethasone] (PMID 22484447)
- 2-(4-morpholinyl)-8-phenyl-4H-1-benzopyran-4-one inhibits the reaction [ginsenoside Rg1 inhibits the reaction [Rotenone results in increased phosphorylation of BAD protein]] (PMID 17123556)
- ginsenoside Rg1 inhibits the reaction [Rotenone results in increased phosphorylation of BAD protein] (PMID 17123556)
- Mifepristone inhibits the reaction [ginsenoside Rg1 inhibits the reaction [Rotenone results in increased phosphorylation of BAD protein]] (PMID 17123556)
- SH-6 compound inhibits the reaction [ginsenoside Rg1 inhibits the reaction [Rotenone results in increased phosphorylation of BAD protein]] (PMID 17123556)
- 2-(4-morpholinyl)-8-phenyl-4H-1-benzopyran-4-one inhibits the reaction [ginsenoside Rg1 inhibits the reaction [Lipopolysaccharides results in increased expression of BAX protein]] (PMID 34859534)
- ginsenoside Rg1 inhibits the reaction [Lipopolysaccharides results in increased expression of BAX protein] (PMID 34859534)
- 2-(4-morpholinyl)-8-phenyl-4H-1-benzopyran-4-one inhibits the reaction [ginsenoside Rg1 inhibits the reaction [Lipopolysaccharides results in decreased expression of BCL2 protein]] (PMID 34859534)
- ginsenoside Rg1 inhibits the reaction [Lipopolysaccharides results in decreased expression of BCL2 protein] (PMID 34859534)
- ginsenoside Rg1 inhibits the reaction [Oxygen deficiency results in decreased expression of BCL2 protein] (PMID 26593335)
- 2-(4-morpholinyl)-8-phenyl-4H-1-benzopyran-4-one inhibits the reaction [ginsenoside Rg1 inhibits the reaction [Lipopolysaccharides results in increased cleavage of CASP3 protein]] (PMID 34859534)
- ginsenoside Rg1 inhibits the reaction [Lipopolysaccharides results in increased cleavage of CASP3 protein] (PMID 34859534)
- 2-(4-morpholinyl)-8-phenyl-4H-1-benzopyran-4-one inhibits the reaction [ginsenoside Rg1 inhibits the reaction [Lipopolysaccharides results in increased cleavage of CASP9 protein]] (PMID 34859534)
- ginsenoside Rg1 inhibits the reaction [Lipopolysaccharides results in increased cleavage of CASP9 protein] (PMID 34859534)
- ginsenoside Rg1 inhibits the reaction [Oxygen deficiency results in decreased expression of CAT protein] (PMID 37923178)
- ginsenoside Rg1 inhibits the reaction [1-Naphthylisothiocyanate results in increased expression of CYP2B10 mRNA] (PMID 32198087)
- ginsenoside Rg1 inhibits the reaction [1-Naphthylisothiocyanate results in increased expression of CYP2B10 protein] (PMID 32198087)
- ginsenoside Rg1 inhibits the reaction [1-Naphthylisothiocyanate results in increased expression of CYP3A4 mRNA] (PMID 32198087)
- ginsenoside Rg1 inhibits the reaction [1-Naphthylisothiocyanate results in increased expression of CYP3A4 protein] (PMID 32198087)
- ginsenoside Rg1 inhibits the reaction [Oxygen deficiency results in increased expression of GLUD1 protein] (PMID 26593335)
- 2-(4-morpholinyl)-8-phenyl-4H-1-benzopyran-4-one inhibits the reaction [ginsenoside Rg1 inhibits the reaction [Lipopolysaccharides results in decreased phosphorylation of GSK3B protein]] (PMID 34859534)
- ginsenoside Rg1 inhibits the reaction [Lipopolysaccharides results in decreased phosphorylation of GSK3B protein] (PMID 34859534)
- ginsenoside Rg1 inhibits the reaction [1-Naphthylisothiocyanate results in increased expression of IFNG protein] (PMID 32198087)
- ginsenoside Rg1 inhibits the reaction [1-Naphthylisothiocyanate results in increased expression of IL1B protein] (PMID 32198087)
- ginsenoside Rg1 inhibits the reaction [Lipopolysaccharides results in increased secretion of IL6 protein] (PMID 17655881)
- ginsenoside Rg1 inhibits the reaction [Oxygen deficiency results in increased expression of IL6 protein] (PMID 37923178)
- ginsenoside Rg1 inhibits the reaction [Oxygen deficiency results in decreased expression of MFN2 mRNA] (PMID 26593335)
- ginsenoside Rg1 inhibits the reaction [Oxygen deficiency results in decreased expression of MFN2 protein] (PMID 26593335)
- ginsenoside Rg1 inhibits the reaction [1-Naphthylisothiocyanate results in decreased expression of NR1H4 mRNA] (PMID 32198087)
- ginsenoside Rg1 inhibits the reaction [1-Naphthylisothiocyanate results in decreased expression of NR1H4 protein] (PMID 32198087)
- ginsenoside Rg1 inhibits the reaction [1-Naphthylisothiocyanate results in decreased expression of SLC10A1 mRNA] (PMID 32198087)
- ginsenoside Rg1 inhibits the reaction [1-Naphthylisothiocyanate results in decreased expression of SLC10A1 protein] (PMID 32198087)
- SLCO1B2 protein binds to and results in increased transport of ginsenoside Rg1 (PMID 25297453)
- ginsenoside Rg1 inhibits the reaction [Oxygen deficiency results in decreased expression of SOD1 protein] (PMID 37923178)
- ginsenoside Rg1 inhibits the reaction [1-Naphthylisothiocyanate results in decreased expression of SULT2A1 mRNA] (PMID 32198087)
- ginsenoside Rg1 inhibits the reaction [1-Naphthylisothiocyanate results in decreased expression of SULT2A1 protein] (PMID 32198087)
- ginsenoside Rg1 inhibits the reaction [1-Naphthylisothiocyanate results in increased expression of TNF protein] (PMID 32198087)
- ginsenoside Rg1 inhibits the reaction [Oxygen deficiency results in increased expression of TNF protein] (PMID 37923178)
- ginsenoside Rg1 inhibits the reaction [1-Naphthylisothiocyanate results in decreased expression of UGT1A1 mRNA] (PMID 32198087)
- ginsenoside Rg1 inhibits the reaction [1-Naphthylisothiocyanate results in decreased expression of UGT1A1 protein] (PMID 32198087)

Effects on cell and tissue processes:
- ginsenoside Rg1 inhibits the reaction [Oxygen deficiency results in decreased aerobic respiration], in Myocytes, Cardiac, Cell Line (PMID 26593335)
- 2-(4-morpholinyl)-8-phenyl-4H-1-benzopyran-4-one inhibits the reaction [ginsenoside Rg1 inhibits the reaction [Lipopolysaccharides results in increased apoptotic process]], in Myocytes, Cardiac, Cell Line (PMID 34859534)
- ginsenoside Rg1 inhibits the reaction [Lipopolysaccharides results in increased apoptotic process], in Myocytes, Cardiac, Cell Line (PMID 34859534)
- ginsenoside Rg1 inhibits the reaction [1-Naphthylisothiocyanate results in increased bilirubin transport], in Serum (PMID 32198087)
- ginsenoside Rg1 inhibits the reaction [1-Naphthylisothiocyanate results in decreased body fluid secretion], in Bile Ducts, Intrahepatic (PMID 32198087)
- ginsenoside Rg1 inhibits the reaction [Rotenone results in increased cell death], in Substantia Nigra, Neurons, Cells, Cultured (PMID 17123556)
- Mifepristone inhibits the reaction [ginsenoside Rg1 inhibits the reaction [Rotenone results in increased cell death]], in Substantia Nigra, Neurons, Cells, Cultured (PMID 17123556)
- 2-(4-morpholinyl)-8-phenyl-4H-1-benzopyran-4-one inhibits the reaction [ginsenoside Rg1 inhibits the reaction [[Lipopolysaccharides affects cellular calcium ion homeostasis] which results in increased abundance of Calcium]], in Myocytes, Cardiac, Cell Line, Mitochondria (PMID 34859534)
- 3-(5-(2,3-dichlorophenyl)-1H-tetrazol-1-yl)methylpyridine inhibits the reaction [ginsenoside Rg1 inhibits the reaction [[Lipopolysaccharides affects cellular calcium ion homeostasis] which results in increased abundance of Calcium]], in Myocytes, Cardiac, Cell Line, Mitochondria (PMID 34859534)
- ginsenoside Rg1 inhibits the reaction [[Lipopolysaccharides affects cellular calcium ion homeostasis] which results in increased abundance of Calcium], in Myocytes, Cardiac, Cell Line, Mitochondria (PMID 34859534)
- ginsenoside Rg1 inhibits the reaction [Lipopolysaccharides results in decreased cellular metabolic process], in Myocytes, Cardiac, Cell Line (PMID 34859534)
- ginsenoside Rg1 inhibits the reaction [Oxygen deficiency affects glutamate metabolic process], in Myocytes, Cardiac, Cell Line (PMID 26593335)
- ginsenoside Rg1 inhibits the reaction [Lipopolysaccharides results in increased lactate dehydrogenase activity], in Myocytes, Cardiac, Cell Line, Extracellular Fluid (PMID 34859534)
- ginsenoside Rg1 inhibits the reaction [1-Naphthylisothiocyanate results in increased lipid oxidation], in Serum (PMID 32198087)
- ginsenoside Rg1 inhibits the reaction [[1-Naphthylisothiocyanate results in increased lipid oxidation] which results in increased abundance of Malondialdehyde], in Serum (PMID 32198087)
- ginsenoside Rg1 inhibits the reaction [Oxygen deficiency results in increased mitochondrion disassembly], in Myocytes, Cardiac, Cell Line (PMID 26593335)
- ginsenoside Rg1 inhibits the reaction [Oxygen deficiency results in decreased mitochondrion organization], in Myocytes, Cardiac, Cell Line (PMID 26593335)
- ginsenoside Rg1 inhibits the reaction [Oxygen deficiency results in increased negative regulation of ATP biosynthetic process], in Myocytes, Cardiac, Cell Line (PMID 26593335)
- ginsenoside Rg1 inhibits the reaction [Oxygen deficiency results in increased negative regulation of cell population proliferation], in Myocytes, Cardiac, Cell Line (PMID 26593335)
- MFN2 promotes the reaction [ginsenoside Rg1 inhibits the reaction [Oxygen deficiency results in increased negative regulation of cell population proliferation]], in Myocytes, Cardiac, Cell Line (PMID 26593335)
- ginsenoside Rg1 inhibits the reaction [1-Naphthylisothiocyanate results in increased negative regulation of glutathione peroxidase activity], in Liver (PMID 32198087)
- ginsenoside Rg1 inhibits the reaction [1-Naphthylisothiocyanate results in increased negative regulation of superoxide dismutase activity], in Liver (PMID 32198087)
- [Rifampin results in decreased organic anion transport] which results in decreased transport of ginsenoside Rg1, in Liver, Bile (PMID 25297453)
- [[Rifampin results in decreased organic anion transport] which results in decreased transport of ginsenoside Rg1] which results in increased renal tubular secretion, in Kidney, Urine (PMID 25297453)
- [astragaloside A co-treated with notoginsenoside R1 co-treated with ginsenoside Rb1 co-treated with ginsenoside Rg1] inhibits the reaction [cobaltous chloride results in increased positive regulation of apoptotic process], in PC12 Cells (PMID 23073196)
- ginsenoside Rg1 inhibits the reaction [cobaltous chloride results in increased positive regulation of apoptotic process], in PC12 Cells (PMID 23073196)
- ginsenoside Rg1 inhibits the reaction [1-Naphthylisothiocyanate results in increased positive regulation of bile acid secretion], in Serum (PMID 32198087)
- ginsenoside Rg1 inhibits the reaction [Lipopolysaccharides results in decreased positive regulation of blood circulation], in Mesentery, Microvessels (PMID 17655881)
- ginsenoside Rg1 inhibits the reaction [Oxygen deficiency results in increased positive regulation of cell death], in Myocytes, Cardiac, Cell Line (PMID 26593335)
- MFN2 promotes the reaction [ginsenoside Rg1 inhibits the reaction [Oxygen deficiency results in increased positive regulation of cell death]], in Myocytes, Cardiac, Cell Line (PMID 26593335)
- ginsenoside Rg1 inhibits the reaction [Oxygen deficiency results in increased positive regulation of glycolytic process], in Myocytes, Cardiac, Cell Line (PMID 26593335)
- ginsenoside Rg1 inhibits the reaction [Lipopolysaccharides results in increased positive regulation of hydrogen peroxide biosynthetic process], in Mesentery, Microvessels, Neutrophils (PMID 17655881)
- ginsenoside Rg1 inhibits the reaction [Oxygen deficiency results in increased positive regulation of inflammatory response], in Lung (PMID 37923178)
- ginsenoside Rg1 inhibits the reaction [Lipopolysaccharides results in increased positive regulation of leukocyte cell-cell adhesion], in Mesentery, Venules, Endothelial Cells (PMID 17655881)
- ginsenoside Rg1 inhibits the reaction [Oxygen deficiency results in increased positive regulation of lipid catabolic process], in Lung (PMID 37923178)
- [astragaloside A co-treated with notoginsenoside R1 co-treated with ginsenoside Rb1 co-treated with ginsenoside Rg1] inhibits the reaction [cobaltous chloride results in decreased positive regulation of mitochondrial membrane potential], in PC12 Cells (PMID 23073196)
- ginsenoside Rg1 inhibits the reaction [cobaltous chloride results in decreased positive regulation of mitochondrial membrane potential], in PC12 Cells (PMID 23073196)
- ginsenoside Rg1 inhibits the reaction [Oxygen deficiency results in decreased positive regulation of mitochondrial membrane potential], in Myocytes, Cardiac, Cell Line (PMID 26593335)
- [astragaloside A co-treated with notoginsenoside R1 co-treated with ginsenoside Rb1 co-treated with ginsenoside Rg1] inhibits the reaction [cobaltous chloride results in increased positive regulation of reactive oxygen species biosynthetic process], in PC12 Cells (PMID 23073196)
- ginsenoside Rg1 inhibits the reaction [cobaltous chloride results in increased positive regulation of reactive oxygen species biosynthetic process], in PC12 Cells (PMID 23073196)
- ginsenoside Rg1 inhibits the reaction [Oxygen deficiency results in increased positive regulation of reactive oxygen species biosynthetic process], in Myocytes, Cardiac, Cell Line (PMID 26593335)
- ginsenoside Rg1 inhibits the reaction [[Lipopolysaccharides affects reactive oxygen species metabolic process] which results in increased abundance of Reactive Oxygen Species], in Myocytes, Cardiac, Cell Line, Intracellular Space (PMID 34859534)
- 3-(5-(2,3-dichlorophenyl)-1H-tetrazol-1-yl)methylpyridine inhibits the reaction [ginsenoside Rg1 inhibits the reaction [Lipopolysaccharides affects regulation of mitochondrial membrane potential]], in Myocytes, Cardiac, Cell Line, Mitochondria (PMID 34859534)
- ginsenoside Rg1 inhibits the reaction [Lipopolysaccharides affects regulation of mitochondrial membrane potential], in Myocytes, Cardiac, Cell Line, Mitochondria (PMID 34859534)
- ginsenoside Rg1 inhibits the reaction [Rotenone results in decreased regulation of mitochondrial membrane potential], in Substantia Nigra, Neurons, Cells, Cultured (PMID 17123556)
- ginsenoside Rg1 inhibits the reaction [Lipopolysaccharides results in increased release of cytochrome c from mitochondria], in Myocytes, Cardiac, Cell Line, Mitochondria (PMID 34859534)
- 3-(5-(2,3-dichlorophenyl)-1H-tetrazol-1-yl)methylpyridine inhibits the reaction [ginsenoside Rg1 inhibits the reaction [[Lipopolysaccharides affects superoxide anion generation] which results in increased abundance of Superoxides]], in Myocytes, Cardiac, Cell Line, Mitochondria (PMID 34859534)
- ginsenoside Rg1 inhibits the reaction [[Lipopolysaccharides affects superoxide anion generation] which results in increased abundance of Superoxides], in Myocytes, Cardiac, Cell Line, Mitochondria (PMID 34859534)
